RHEA:30891: S-sulfo-L-cysteine synthase (O-acetyl-L-serine-dependent)

Enzyme classification: EC 2.5.1.144, S-sulfo-L-cysteine synthase (O-acetyl-L-serine-dependent)
Equation: O-acetyl-L-serine + thiosulfate = S-sulfo-L-cysteine + acetate + H(+)
Left side:
- O-acetyl-L-serine [O-acetyl-L-serine zwitterion]: CHEBI:58340; formula C5H9NO4, charge 0; SMILES CC(=O)OC[C@H]([NH3+])C(=O)[O-]
- thiosulfate [trioxidosulfanidosulfate(1−)]: CHEBI:33542; formula HO3S2, charge -1; SMILES O=S(=O)([O-])S
Right side:
- S-sulfo-L-cysteine [S-sulfo-L-cysteinate(1−)]: CHEBI:62225; formula C3H6NO5S2, charge -1; SMILES [NH3+][C@@H](CSS(=O)(=O)[O-])C(=O)[O-]
- acetate: CHEBI:30089; formula C2H3O2, charge -1; SMILES CC(=O)[O-]
- H(+) [hydron]: CHEBI:15378; formula H, charge 1; SMILES [H+]
Reaction SMILES (left to right): CC(=O)OC[C@H]([NH3+])C(=O)[O-].[H]SS(=O)(=O)[O-]>>[NH3+][C@@H](CSS(=O)(=O)[O-])C(=O)[O-].CC(=O)[O-].[H+]
Status: approved, chemically balanced.
Cross-references: KEGG R03132; MetaCyc SULFOCYS-RXN

Enzymes curated in Swiss-Prot (1 proteins, 1 organisms):
- Arabidopsis thaliana (Mouse-ear cress): CS26, S-sulfo-L-cysteine synthase (O-acetyl-L-serine-dependent), chloroplastic (O22682; experimental; PMID:20179139)

Literature: PMID:6615127, PMID:23333972, PMID:6373737, PMID:20179139, PMID:22829322
